MNXR103895: RE3422

Reaction: prostaglandin D2 + H(+) = 15-deoxy-PGD2 + H2O
Mass and charge balanced.
Compounds:
- prostaglandin D2 (MNXM1105793; chebi:57406), C20H31O5, charge -1, SMILES CCCCC[C@H](O)/C=C/[C@H]1C(=O)C[C@H](O)[C@@H]1C/C=C\CCCC(=O)[O-]
- H(+) (MNXM1; mnx:PROTON), H, charge 1, SMILES [H+]
- 15-deoxy-PGD2 (MNXM734305; biggM:CE5304), C20H30O4, charge 0, SMILES CCCCC/C=C/C=C1/C(=O)C[C@H](O)[C@@H]1C/C=C\CCCC(=O)O
- H2O (WATER; mnx:WATER), H2O, charge 0, SMILES [H]O[H]

The same reaction in each source database:
- BiGG RE3422C (RE3422): H2O H2O + 15-deoxy-PGD2 = Prostaglandin D2
